DGKH, diacylglycerol kinase, eta (Macaca mulatta)

Lipid-related gene in the LIPID MAPS Proteome Database (LMP014009). Gene ID 699337.

Alternate names: diacylglycerol kinase, eta;
Map Location: chromosome:17